penigainamide biosynthetic gene cluster (FunBGCs FBGC00165)

Organism: Penicillium steckii YE
Core enzymes: NRPS

Genes, in cluster order
- pen4-1 (QPP19361.1): methyltransferase Pen4-1
- pen4-2 (QPP19363.1): gamma-glutamyl cyclotransferase Pen4-2
- pen5 (QPP19364.1): ATP synthase subunit beta Pen5
- pen6 (QPP19365.1): ABC transporter Pen6
- pen7 (QPP19366.1): hypothetical protein Pen7
- penP (QPP19367.1): nonribosomal peptide synthetase-polyketide synthase PenP
- pen8 (QPP19368.1): hypothetical protein Pen8
- penF (QPP19369.1): cytochrome P450 monooxygenase PenF
- pen9 (QPP19370.1): methyltransferase Pen9
- pen10 (QPP19371.1): cytochrome P450 monooxygenase Pen10
- pen11 (QPP19372.1): acetyltransferase Pen11
- penT (QPP19373.1): thioredoxin reductase PenT
- pen12 (QPP19374.1): aldo-keto reductase Pen12
- pen13 (QPP19375.1): transporter Pen13
- pen14 (QPP19376.1): cytochrome P450 monooxygenase Pen14
- pen15 (QPP19377.1): cytochrome P450 monooxygenase Pen15
- pen16 (QPP19378.1): cytochrome P450 monooxygenase Pen16
- penN (QPP19379.1): methyltransferase PenN
- penT* (QPP19380.1): thioredoxin reductase PenT*
- penC (QPP19381.1): cytochrome P450 monooxygenase PenC
- penI (QPP19382.1): aminotransferase PenI
- penM (QPP19383.1): methyltransferase PenM
- penA (QPP19384.1): major facilitator superfamily transporter PenA
- penG (QPP19385.1): glutathione-S-transferase PenG
- penJ-1 (QPP19386.1): 2OG-Fe(II)-dependent dioxygenase PenJ-1
- penJ-2 (QPP19386.1): dipeptidase PenJ-2

References: PMID 32816319, doi:10.1002/cbic.202000403